EC 4.3.1.1: aspartate ammonia-lyase (BRENDA) (part 1 of 3)
Reaction: L-aspartate = fumarate + NH3
Class: Lyases > Carbon-nitrogen lyases > Ammonia-lyases
Synonyms: ammonia-lyase, aspartate, ASPA, aspartase, aspartate ammonia lyase, aspartate ammonia-lyase, aspartate:ammonia lyase, aspB, Cj0087, fumaric aminase, L-aspartase, L-aspartate ammonia-lyase, maspase 1, maspase 2, maspase 3
BRENDA pathways: glutamate and glutamine metabolism; phenylpropanoid biosynthesis; suberin monomers biosynthesis
KEGG pathways: Alanine, aspartate and glutamate metabolism; Biosynthesis of secondary metabolites; Phenylalanine metabolism; Phenylpropanoid biosynthesis
MetaCyc pathways: L-aspartate degradation II (aerobic); L-aspartate degradation III (anaerobic); L-glutamate degradation II; avenanthramide biosynthesis; benzoate biosynthesis II (CoA-independent, non-beta-oxidative); cinnamoyl-CoA biosynthesis; ephedrine biosynthesis; phenylpropanoid biosynthesis, initial reactions; rosmarinic acid biosynthesis I; suberin monomers biosynthesis; superpathway of L-aspartate and L-asparagine biosynthesis

Protein in Escherichia coli: studied in [Hanson 1972, Suzuki 1973, Mizuta 1975, Tokushige 1976, Mizuta 1976, Tokushige 1977, Tokushige 1978, Yumoto 1980, Watanabe 1981, Takagi 1985, Tokushige 1985, Takagi 1986a, Fusee 1987, Falzone 1988, Karsten 1991, Murase 1993, Shi 1993, Sjstrm 1997, Kawata 1999, Viola 2000, Wang 2000, Kong 2002, Tosa 1995, Sheng 2005, Wang 2006]; studied in [Novikov 2015]; K12 [Chibata 1974, Woods 1986, Woods 1988]; C9, C14 (mutants of strain W) [Lu 1988]; AS 1.881 (wild-type) [Ma 1992]; AS 1.881 (wild-type); J2 (mutant of AS 1.881) [Zhang 1993, Zhang 1996]; K12 strain JRG 1849 [Paulsen 1994]; aspA (P0AC38) [Shi 1997, Asano 2005, Xu 2015]; C273S, C273A, C140S/C273A, K139I (mutants) [Giorgianni 1997]; plasmid carrying the L-aspartase gene [Gou 2004]
Reaction and mechanism in Escherichia coli: L-aspartate = fumarate + NH3 (mechanism) [Hanson 1972, Mizuta 1976, Woods 1986, Woods 1988, Karsten 1991, Murase 1993, Shi 1997, Viola 2000]
Natural substrates and products in Escherichia coli: enzyme is essential for the catabolism of the glutamate [Takagi 1985]; enzyme synthesis is subject to catabolite repression by glucose and is suppressed under aerobic conditions [Tokushige 1985]; L-aspartate ammonia-lyase and fumarate hydratase share extensive sequence homology [Takagi 1986a, Woods 1986]; aspartase, fumarase and argininosuccinase are structurally-related enzymes [Woods 1988]; fumarate + NH3 <=> L-aspartate (important enzyme in production of L-aspartate) [Xu 2015]
Substrates and products in Escherichia coli: fumarate + hydroxylamine -> ? [Hanson 1972]; L-aspartate -> fumarate + NH3 (r) [Hanson 1972, Mizuta 1976, Yumoto 1980, Takagi 1985, Tokushige 1985, Woods 1986, Falzone 1988, Woods 1988, Lu 1988, Karsten 1991, Murase 1993, Shi 1993, Zhang 1993, Paulsen 1994, Shi 1997, Giorgianni 1997, Kawata 1999]; L-aspartate -> fumarate + NH3 (natural substrate) [Hanson 1972, Suzuki 1973, Chibata 1974, Mizuta 1975, Tokushige 1976, Mizuta 1976, Tokushige 1977, Tokushige 1978, Yumoto 1980, Watanabe 1981, Takagi 1985, Tokushige 1985, Takagi 1986a, Woods 1986, Fusee 1987, Falzone 1988, Woods 1988, Lu 1988, Karsten 1991, Ma 1992, Murase 1993, Shi 1993, Zhang 1993, Paulsen 1994, Zhang 1996]; L-aspartate -> fumarate + NH3 (natural substrate) [Sjstrm 1997, Shi 1997, Giorgianni 1997, Kawata 1999]; fumarate + hydroxylamine -> ? (substrates for reverse reaction) [Suzuki 1973, Tokushige 1985]; fumarate + NH4Cl -> ? (substrates for reverse reaction) [Suzuki 1973, Tokushige 1985]; L-aspartate -> fumarate + NH3 (absolutely specific) [Suzuki 1973, Tokushige 1985, Falzone 1988, Lu 1988, Giorgianni 1997]; fumarate + hydroxylamine -> ? (fumarate) [Karsten 1991]; (S)-malate -> ? (L-malic acid) [Ma 1992]; L-asparagine -> ? (L-Asn) [Ma 1992]; L-aspartate-di-t-butylester -> ? (very low activity) [Ma 1992]; L-aspartatephenylmethyl ester -> ? (very low activity) [Ma 1992]; L-benzyl-aspartate -> ? [Ma 1992]; L-aspartate <=> fumarate + NH3 [Viola 2000, Sheng 2005, Xu 2015]; no activity with D-aspartic acid or crotonic acid, overview substrate specificity [Viola 2000]; L-aspartate -> fumarate + NH3 [Wang 2000, Gou 2004]; fumaric acid + NH3 -> L-aspartic acid [Tosa 1995]; L-aspartate <=> fumarate + NH3 (highly selective towards L-aspartate) [Asano 2005]; L-aspartic acid alpha-amide -> (2E)-4-amino-4-oxobut-2-enoate + NH3 (catalyzed by mutant enzyme K327N, no activity with wild-type enzyme) [Asano 2005]; fumarate + NH3 <=> L-aspartate [Xu 2015]
Metals and ions in Escherichia coli: Ca2+ (activates) [Suzuki 1973]; Cd2+ (activates) [Suzuki 1973]; K+ (activates) [Suzuki 1973]; Li+ (activates) [Suzuki 1973]; Mg2+ (activates) [Suzuki 1973]; Mn2+ (activates) [Suzuki 1973]; Zn2+ (activates) [Suzuki 1973]; Mg2+ (activates at the alkine pH) [Tokushige 1985]; Mn2+ (activates at the alkine pH) [Tokushige 1985]; Ca2+ (activates at pH 7.0) [Falzone 1988]; Cd2+ (activates at pH 7.0) [Falzone 1988]; Co2+ (activates at pH 7.0) [Falzone 1988]; Mg2+ [Falzone 1988, Lu 1988, Karsten 1991]; Mn2+ (activates at pH 7.0) [Falzone 1988]; Zn2+ (activates at pH 7.0) [Falzone 1988]; Ca2+ [Karsten 1991]; absolute requirement for divalent metal ion at high pH value [Karsten 1991]; absolute requirement for divalent metal ion at higher pH [Viola 2000]; Zn2+ (most potent activating metal ion) [Viola 2000]; Mg2+ (maximal activity: 1.0 mM for native enzyme, 2.2 mM for monomeric mutant enzyme maspase 1, 1.8 mM for dimeric mutant enzyme maspase 2, 1.6 mM for tetrameric mutant enzyme maspase 3) [Gou 2004]
Activators (+) in Escherichia coli: Dimethylsulfoxide (activates) [Tokushige 1976]; glycerol (activates) [Tokushige 1976]; Propylene glycol (activates) [Tokushige 1976]; Trypsin (enzyme is activated several-fold by limited treatment) [Mizuta 1976, Yumoto 1980, Tokushige 1985]; Trypsin (mechanism of activation) [Yumoto 1980]; acid anhydride (activates) [Tokushige 1985]; alpha-methyl-DL-aspartate (activates) [Tokushige 1985]; N-hydroxysuccinimide acetate (activates) [Tokushige 1985]; subtilisin BPN' (activates) [Tokushige 1985]; alpha-methyl-DL-aspartate (activates wild-type enzyme, mutant C-terminal-truncated and acetylated enzyme) [Murase 1993]; L-aspartate (activates the fumarate-amination reaction) [Murase 1993]; D-Aspartate [Viola 2000]; o-phospho-D-serine [Viola 2000]
Inhibitors (-) in Escherichia coli: 5,5'-dithiobis(2-nitrobenzoate) (complete) [Suzuki 1973]; D-Aspartate (competitive) [Suzuki 1973, Mizuta 1975, Tokushige 1985]; EDTA (complete) [Suzuki 1973]; hydroxylamine (competitive) [Suzuki 1973]; Na+ (weak) [Suzuki 1973]; p-hydroxymercuribenzoate (complete) [Suzuki 1973]; 5,5'-dithiobis(2-nitrobenzoate) [Mizuta 1975, Tokushige 1985]; iodoacetamide [Mizuta 1975]; N-ethylmaleimide [Mizuta 1975]; p-hydroxymercuribenzoate [Mizuta 1975, Tokushige 1985]; succinate (competitive) [Mizuta 1975, Karsten 1991]; aspartate beta-semialdehyde (i.e. aspartic beta-semialdehyde.Inactivates as an active-site directed agent) [Tokushige 1985]; diethyldicarbonate (reactivated by hydroxylamine) [Tokushige 1985]; EDTA (partial) [Tokushige 1985]; (1-aminopropyl)-phosphonate [Falzone 1988]; (3-aminopropyl)-phosphonate [Falzone 1988]; (aminomethyl)-phosphonate [Falzone 1988]; 2-hydroxy-3-nitropropionate [Falzone 1988]; 3-nitropropionate [Falzone 1988]; beta-aspartylhydrazine [Falzone 1988]; D-2-methylmalate [Falzone 1988]; D-malate [Falzone 1988, Viola 2000]; DL-2-amino-3-phosphonopropionate [Falzone 1988]; DL-2-amino-4-phosphonobutyrate [Falzone 1988]; DL-2-bromosuccinate [Falzone 1988]; L-2-chlorosuccinate [Falzone 1988]; L-malate [Falzone 1988]; Mercaptosuccinate [Falzone 1988]; Methylsuccinate [Falzone 1988]; N-acetyl-L-aspartate [Falzone 1988]; o-phospho-D-serine [Falzone 1988, Viola 2000]; Phosphoglycolate [Falzone 1988]; succinate [Falzone 1988]; 3-nitropropionate (competitive) [Karsten 1991]; dimethyl sulfoxide (nonspecific) [Karsten 1991]; DL-2-amino-4-phosphonobutyrate (competitive) [Karsten 1991]; ethanol (moderate, nonspecific) [Karsten 1991]; methanol (moderate, nonspecific) [Karsten 1991]; aspartate beta-semialdehyde [Giorgianni 1997]; fumaric acid aldehyde [Giorgianni 1997]; fumaric acid aldehyde ethyl ester [Giorgianni 1997]; o-phospho-D-serine (competitive) [Giorgianni 1997]; O-phospho-L-serine (competitive) [Giorgianni 1997]; 2,3-diphosphoglycerate [Viola 2000]; 3-nitropropanoate [Viola 2000]; DL-2amino-3-phosphonopropanoate [Viola 2000]; overview on inhibitors [Viola 2000]
Ki in Escherichia coli: 0.2 mM for o-phospho-D-serine [Viola 2000]; 0.66 mM for D-malate [Viola 2000]; 0.66 mM for DL-2amino-3-phosphonopropanoate [Viola 2000]; 0.83 mM for 3-nitropropanoate [Viola 2000]; 1.1 mM for 2,3-diphosphoglycerate [Viola 2000]
KM in Escherichia coli: 1 mM for L-aspartate [Suzuki 1973]; 5 mM for hydroxylamine (substrate of the reverse reaction) [Suzuki 1973]; 20 mM for NH4+ [Suzuki 1973]; 2.5 mM for L-aspartate (native enzyme) [Mizuta 1975]; 12.5 mM for L-aspartate (N-ethylmaleimide-modified enzyme) [Mizuta 1975]; 0.54 mM for L-aspartate (C273A mutant, pH 7.0) [Giorgianni 1997]; 0.6 mM for L-aspartate (C140S/C273A mutant, pH 7.0) [Giorgianni 1997]; 1.2 mM for L-aspartate (wild-type, pH 7.0) [Giorgianni 1997]; 1.3 mM for L-aspartate (C273S mutant, pH 7.0) [Giorgianni 1997]; 12 mM for L-aspartate (K139I mutant, pH 7.0) [Giorgianni 1997]; 2.8 mM for L-aspartate (30°C) [Kawata 1999]; 1.2 mM for L-aspartate (wild type) [Wang 2000]; 2.6 mM for L-aspartate (mutant N217K/T233R/V367G) [Wang 2000]; 2.1 mM for L-aspartic acid (pH 8.5, 30°C, wild-type enzyme) [Asano 2005]; 28.3 mM for L-aspartic acid (pH 8.5, 30°C, mutant enzyme K327N) [Asano 2005]; 1450 mM for L-aspartic acid alpha-amide (pH 7.0, 30°C) [Asano 2005]; 1.2 mM for L-aspartate (native enzyme) [Gou 2004]; 1.23 mM for L-aspartate (tetrameric mutant enzyme maspase 3) [Gou 2004]; 2.6 mM for L-aspartate (dimeric mutant enzyme maspase 2) [Gou 2004]; 5.5 mM for L-aspartate (monomeric mutant enzyme maspase 1) [Gou 2004]
kcat in Escherichia coli: 163 s-1 for L-aspartate (monomeric mutant enzyme maspase 1) [Gou 2004]; 165 s-1 for L-aspartate (dimeric mutant enzyme maspase 2) [Gou 2004]; 170 s-1 for L-aspartate (tetrameric mutant enzyme maspase 3) [Gou 2004]; 180 s-1 for L-aspartate (native enzyme) [Gou 2004]
Specific activity in Escherichia coli: 68.5 µmol/min/mg [Suzuki 1973, Tokushige 1985]; 219 µmol/min/mg [Paulsen 1994]; 167 µmol/min/mg (30°C) [Kawata 1999]; 800 µmol/min/mg (55C, pH 8.0) [Kawata 1999]; 700 µmol/min/mg (activity in Escherichia coli BLR (DE3) cells after cloning the enzyme in the pLATE31 plasmid, composition and highly efficient expression under the control of the T7 phage promoter, pH and temperature not specified in the publication) [Novikov 2015]
Function in Escherichia coli: metabolism (important enzyme in production of L-aspartate) [Xu 2015]
Variants in Escherichia coli: K126R (replacement of Lys126 with Arg increases the activity of the enzyme) [Zhang 1993]; C141S/C274A (elimination of sensitivity to inactivation) [Viola 2000]; K140I (Km value 10fold higher than wild type, comparable increase in Ki for competitive inhibitors) [Viola 2000]; overview [Viola 2000]; mutant N217K/T233R/V367G through enzyme modification by direct evolution in order to enhance enzymic activity [Wang 2000]; design of enzyme variants by ligation of subdomains with a random hexapeptide loop, variant with highest activity is a monomer with high thermotolerance [Kong 2002]; construction of hybrid enzyme from alpha-aspartyl dipeptidase and L-aspartase. The hybrid enzyme can be used in synthesis of the precursor for aspartame [Sheng 2005]; K327N (mutant enzyme catalyzes the deamination of L-aspartic acid alpha-amide, 13.5fold increase in Km-value for L-aspartate compared to wild-type value) [Asano 2005]; insertion of a 15-peptide random peptide into the three domains of L-aspartase to enhance their mobility. After directed screening, the three isoforms of monomeric, dimeric and tetrameric enzyme (named maspase 1, maspase 2 and maspase 3) with the activity of L-aspartase are obtained [Gou 2004]
Subunits in Escherichia coli: tetramer (4 * 48500, SDS-PAGE) [Suzuki 1973, Mizuta 1976]; tetramer (subunit arrangement: D2 symmetry) [Watanabe 1981]; tetramer (4 * 52224, calculation from sequence of amino acid) [Takagi 1985]; tetramer (4 * 52190, calculation from sequence of amino acid) [Woods 1986]; tetramer [Sjstrm 1997, Kawata 1999]; tetramer (4 * 52000, SDS-PAGE) [Viola 2000]; dimer (2 * 56000, mutant enzyme maspase 2, SDS-PAGE) [Gou 2004]; monomer (1 * 56000, mutant enzyme maspase 1, SDS-PAGE) [Gou 2004]; tetramer (4 * 56000, mutant enzyme maspase 3, SDS-PAGE) [Gou 2004]; x * 52000, SDS-PAGE [Novikov 2015, Xu 2015]
Molecular weight in Escherichia coli: 48500 Da (4 * 48500, SDS-PAGE) [Suzuki 1973, Mizuta 1976]; 193000 Da (sedimentation equilibrium analysis) [Suzuki 1973, Tokushige 1985]; 52224 Da (4 * 52224, calculation from sequence of amino acid) [Takagi 1985]; 52190 Da (4 * 52190, calculation from sequence of amino acid) [Woods 1986]; 193000 Da (structure of the enzyme) [Shi 1997]; 52000 Da (4 * 52000, SDS-PAGE) [Viola 2000]; 56000 Da (1 * 56000, mutant enzyme maspase 1, SDS-PAGE) [Gou 2004]; 56000 Da (2 * 56000, mutant enzyme maspase 2, SDS-PAGE) [Gou 2004]; 56000 Da (4 * 56000, mutant enzyme maspase 3, SDS-PAGE) [Gou 2004]; 56200 Da (monomeric mutant enzyme maspase 1, gel filtration) [Gou 2004]; 109600 Da (dimeric mutant enzyme maspase 2, gel filtration) [Gou 2004]; 213800 Da (tetrameric mutant enzyme maspase 3, gel filtration) [Gou 2004]; 52000 Da (SDS-PAGE) [Novikov 2015, Xu 2015]
pH optimum in Escherichia coli: 7.7 (in the absence of MgCl2) [Suzuki 1973]; 7.3 (N-ethylmaleimide-modified enzyme, in the absence of MgCl2) [Mizuta 1975]; 8.2 (N-ethylmaleimide-modified enzyme, in the presence of MgCl2) [Mizuta 1975]; 8.3 (native enzyme in the absence of MgCl2) [Mizuta 1975]; 8.8 (native enzyme in the presence of MgCl2) [Mizuta 1975, Tokushige 1985]; 7 (trypsin-activated enzyme in the absence of MgCl2) [Mizuta 1976]; 7.5 (native enzyme in the absence of MgCl2) [Mizuta 1976]; 8.8 (trypsin-activated enzyme and native enzyme in the presence of MgCl2) [Mizuta 1976]; 7.8 (in the absence of MgCl2) [Tokushige 1985]; 7.5 (mutant C9) [Lu 1988]; 8 (wild-type) [Lu 1988]; 9 (mutant C14) [Lu 1988]; 8 (enzyme renatured by L-aspartate induction) [Ma 1992]; 8.5 (native enzyme) [Ma 1992]; 8 (wild-type enzyme, mutant enzyme (random mutagenesis)) [Zhang 1993]; 8.5 (mutant (site-directed) enzyme) [Zhang 1993]; 7.5 [Kawata 1999]; 8.5 [Kawata 1999]; 8 (wild type) [Wang 2000]; 8.2 (mutant N217K/T233R/V367G) [Wang 2000]; 6 (deamination of L-aspartic acid alpha-amide, mutant enzyme K327N) [Asano 2005]; 8.5 (deamination of L-aspartate, wild-type enzyme and mutant enzyme K327N) [Asano 2005]; 6.3 (monomeric mutant enzyme maspase 1) [Gou 2004]; 6.8 (dimeric mutant enzyme maspase 2) [Gou 2004]; 7.1 (tetrameric mutant enzyme maspase 3) [Gou 2004]; 7.5 (native enzyme) [Gou 2004]
pH range in Escherichia coli: 7-8 (mutant N217K/T233R/V367G) [Wang 2000]; 7.8-9.3 (evolved enzyme) [Wang 2000]; 7-9 (pH 7.0: about 40% of maximal activity, pH 9.0: about 90% of maximal activity, substrate: L-aspartate, wild-type enzyme) [Asano 2005]; 7.5-9 (pH 7.5: about 70% of maximal activity, pH 9.0: about 85% of maximal activity, substrate: L-aspartic acid, mutant enzyme K327N) [Asano 2005]
Temperature optimum in Escherichia coli: 30 °C (assay at) [Sjstrm 1997, Kawata 1999]; 30 °C [Giorgianni 1997]; 55 °C (at pH 8.0) [Kawata 1999]; 37 °C [Tosa 1995]
pH stability in Escherichia coli: 5-9 (mutant enzyme by random mutagenesis) [Zhang 1993]; 7-9 (mutant enzyme by site-directed mutagenesis) [Zhang 1993]; 7-8 (wild-type enzyme) [Zhang 1993]
Thermal stability in Escherichia coli: 55 °C (inactivated by heat-treatment in presence of 2-mercaptoethanol) [Tokushige 1978]; 50 °C (83% loss of activity (wild-type), 70% loss of activity (mutant enzyme) after 45 min) [Zhang 1993]; 60 °C (complete loss of activity after 5 min) [Zhang 1993]; 55 °C (complete loss of activity after 60 min) [Kawata 1999]; 50 °C (30 min, 17% residual activity, wild type enzyme) [Kong 2002]; 50 °C (30 min, 80% residual activity, monomeric enzyme variant) [Kong 2002]; 50 °C (30 min, native enzyme loses 83% of initial activity, monomeric mutant enzyme maspase 1 loses 23% of initial activity, dimeric mutant enzyme maspase 2 loses 48% of initial activity, tetrameric mutant enzyme maspase 3 loses 59% of initial activity) [Gou 2004]
Stability in Escherichia coli: 10% glycerol protects against heat inactivation [Tokushige 1976]; glycerol stabilizes [Tokushige 1976]; enzyme is fairly stable in the presence of high concentrations of ammonium sulfate, potassium phosphate, and KCl [Tokushige 1985]; after incubation in the presence of guanidine hydrochloride at a concentration of 1.1 M complete inactivation [Kawata 1999]
Storage in Escherichia coli: -20°C, stable for 1 month [Suzuki 1973]; 4C, in the presence of various salts thiol compounds, or glycerol stable for 2 weeks [Suzuki 1973]; 2-mercaptoethanol and dithiothreitol protect enzyme against inactivation during storage [Tokushige 1985]; -20°C, stable for several months [Paulsen 1994]
Crystal structure in Escherichia coli: overview [Viola 2000]
Cloning in Escherichia coli: overexpression in Escherichia coli [Zhang 1996]; expression of His-tagged wild-type enzyme and His-tagged mutant enzyme K327N in Escherichia coli [Asano 2005]; cloning in the pLATE31 plasmid composition and highly efficient expression under the control of the T7 phage promoter in Escherichia coli BLR (DE3) cell. The use of the expression system allows an increase in aspartase activity in cells by 100times as compared to the initial strain. The maximal specific activity of cells reached 0.700 mM/mg/min [Novikov 2015]; although Corynebacterium glutamicum posses the aspartate ammonia-lyase gene (aspA), aspartate aminotransferase (AAT) is necessary to cell growth and L-lysine production, because the activity of Corynebacterium glutamicum aspartate ammonia-lyase (AAL) is too low to maintain the cell growth. Escherichia coli aspartate ammonia-lyase helps to restore the cell growth of aspB-deleted strain and also leads to the accumulation of L-lysine, L-glutamate, pyruvate and 2-oxoglutarate [Xu 2015]
Purification in Escherichia coli: method [Chibata 1974]; overview [Viola 2000]
Renaturation in Escherichia coli: regains its activity and quaternary structure upon dilution [Mizuta 1976]; reversible denaturation is influenced by various environmental factors [Tokushige 1977, Tokushige 1978]; renaturation by different inducers [Ma 1992]; renaturation by dialysis against 50 mM Tris-HCl buffer ,pH 8.0, at 4C for 2 days [Paulsen 1994]; denaturation by addition of high concentrations of guanidine-HCl leads to reversible dissociation and reassembly of the tetrameric structure [Viola 2000]
Application in Escherichia coli: synthesis (industrial production of L-aspartic acid using polyurethane-immobilized cells containing aspartase) [Fusee 1987]; synthesis (enzyme or whole cells are used for the industrial production of L-aspartate, which together with L-phenylalanine is the basis of the sweetener aspartame) [Paulsen 1994]; biotechnology (overview on commercial applications) [Viola 2000]; synthesis (production of L-aspartic acid, which is used as an intermediate for aspartame, an artificial sweetener. It is also used as acidulant in pharmaceuticals and foods) [Tosa 1995]; synthesis (construction of hybrid enzyme from alpha-aspartyl dipeptidase and L-aspartase. The hybrid enzyme can be used in synthesis of the precursor for aspartame. Synthesizing aspartate from fumarate and NH4+, and then taking advantage of the catalytic action of alpha-aspartyl dipeptidase, the precursor of aspartame is produced) [Sheng 2005]; biotechnology (enhancement of recombinant protein production in Escherichia coli by coproduction of aspartase. The excretion of acetate by the aerobic growth of Escherichia coli on glucose is a manifestation of imbalanced flux between glycolysis and the tricarboxylic acid (TCA) cycle. This may restrict the production of recombinant proteins in E. coli, due to the limited amounts of precursor metabolites produced in TCA cycle. To approach this issue, an extra supply of intermediate metabolites in TCA cycle is made by conversion of aspartate to fumarate, a reaction mediated by the activity of L-aspartate ammonia-lyase) [Wang 2006]
Names used in Escherichia coli: maspase 1 (insertion of a 15-peptide random peptide into the three domains of L-aspartase to enhance their mobility. After directed screening, the three isoforms of monomeric, dimeric and tetrameric enzyme (named maspase 1, maspase 2 and maspase 3) with the activity of L-aspartase are obtained) [Gou 2004]; maspase 2 (insertion of a 15-peptide random peptide into the three domains of L-aspartase to enhance their mobility. After directed screening, the three isoforms of monomeric, dimeric and tetrameric enzyme (named maspase 1, maspase 2 and maspase 3) with the activity of L-aspartase are obtained) [Gou 2004]; maspase 3 (insertion of a 15-peptide random peptide into the three domains of L-aspartase to enhance their mobility. After directed screening, the three isoforms of monomeric, dimeric and tetrameric enzyme (named maspase 1, maspase 2 and maspase 3) with the activity of L-aspartase are obtained) [Gou 2004]; ASPA [Novikov 2015, Xu 2015]; aspartase [Novikov 2015]; L-aspartate ammonia-lyase [Novikov 2015]

Protein in Bacillus sp. YM55-1: thermophilic [Weiner 2008]; studied in [Puthan Veetil 2009]
Natural substrates and products in Bacillus sp. YM55-1: L-aspartate <=> fumarate + NH3 (key role in nitrogen metabolism by catalyzing the reversible elimination of NH3 from l-aspartate) [Weiner 2008]; AspA is one of the most specific enzymes known, no other substrates can replace L-aspartic acid in the deamination reaction [Weiner 2008]
Substrates and products in Bacillus sp. YM55-1: hydrazine + fumarate <=> 2-hydrazinosuccinic acid (reverse reaction, 100% conversion after 1 day at pH 7) [Weiner 2008]; hydroxylamine + fumarate <=> N-hydroxyaspartic acid (reverse reaction, 100% conversion after 20 min at pH 7) [Weiner 2008]; methoxylamine + fumarate <=> N-methoxyaspartic acid (reverse reaction, 100% conversion after 6 days at pH 8 and after 12 days at pH 7) [Weiner 2008]; methylamine + fumarate <=> N-methylaspartic acid (reverse reaction, 100% conversion after 7 day at pH 8) [Weiner 2008]; AspB efficiently processes small substituted amines, but displays very low (methoxylamine and methamine) or no (ethylamine, glycine, and formamide) activity with larger amine nucleophiles [Weiner 2008]; L-aspartate <=> fumarate + NH3 [Puthan Veetil 2009]
Metals and ions in Bacillus sp. YM55-1: Mg2+ (enzyme is allosterically activated by its substrate and Mg2+ ions, which are required for activity at alkaline pH) [Weiner 2008]
Inhibitors (-) in Bacillus sp. YM55-1: 3-nitropropionate (competitive) [Puthan Veetil 2009]; D-malate (competitive) [Puthan Veetil 2009]
Ki in Bacillus sp. YM55-1: 0.01 mM for 3-nitropropionate (H188A mutant protein) [Puthan Veetil 2009]; 0.4 mM for D-malate (H188A mutant protein) [Puthan Veetil 2009]; 0.5 mM for 3-nitropropionate (T141A mutant protein) [Puthan Veetil 2009]; 2 mM for 3-nitropropionate (wild-type protein) [Puthan Veetil 2009]; 48 mM for D-malate (T141A mutant protein) [Puthan Veetil 2009]; 68 mM for D-malate (wild-type protein) [Puthan Veetil 2009]
KM in Bacillus sp. YM55-1: enzyme processes L-aspartic acid, but not D-aspartic acid [Weiner 2008]; 1.54 mM for hydrazine (reverse reaction, 750 mM hydrazine, at pH 8, 22°C in 50 mM phosphate) [Weiner 2008]; 1.61 mM for NH3 (reverse reaction, 200 mM NH3, at pH 8, 22°C in 50 mM phosphate) [Weiner 2008]; 2.78 mM for hydroxylamine (reverse reaction, 400 mM hydroxylamine at pH 8, 22°C in 50 mM phosphate) [Weiner 2008]; 15 mM for L-aspartate (his-tagged protein, pH 8.5, 25°C, in 50 mM NaHPO4 buffer) [Weiner 2008]; 85 mM for NH3 (reverse reaction, 20 mM fumarate, at pH 8, 22°C in 50 mM phosphate) [Weiner 2008]; 151 mM for hydroxylamine (reverse reaction, 20 mM fumarate, at pH 8, 22°C in 50 mM phosphate) [Weiner 2008]; 308 mM for hydrazine (reverse reaction, 20 mM fumarate, at pH 8, 22°C in 50 mM phosphate) [Weiner 2008]; for L-aspartate (above 1 M, N142Q mutant protein) [Puthan Veetil 2009]; for L-aspartate (above 1 M, N326A mutant protein) [Puthan Veetil 2009]; for L-aspartate (above 1 M, N326Q mutant protein) [Puthan Veetil 2009]; for L-aspartate (above 1 M, T101A mutant protein) [Puthan Veetil 2009]; for L-aspartate (above 1 M, T101S mutant protein) [Puthan Veetil 2009]; for L-aspartate (above 1 M, T187A mutant protein) [Puthan Veetil 2009]; for L-aspartate (above 400 mM, S140A mutant protein) [Puthan Veetil 2009]; for L-aspartate (above 400 mM, T141K mutant protein) [Puthan Veetil 2009]; 1.7 mM for L-aspartate (T141A mutant protein) [Puthan Veetil 2009]; 15 mM for L-aspartate (wild-type protein) [Puthan Veetil 2009]; 27 mM for L-aspartate (H188A mutant protein) [Puthan Veetil 2009]; 163 mM for L-aspartate (T187S mutant protein) [Puthan Veetil 2009]
kcat in Bacillus sp. YM55-1: 31 s-1 for hydroxylamine (reverse reaction, 400 mM hydroxylamine at pH 8, 22°C in 50 mM phosphate) [Weiner 2008]; 40 s-1 for L-aspartate (his-tagged protein, pH 8.5, 25°C, in 50 mM NaHPO4 buffer) [Weiner 2008]; 59 s-1 for NH3 (reverse reaction, 200 mM NH3, at pH 8, 22°C in 50 mM phosphate) [Weiner 2008]; 89 s-1 for NH3 (reverse reaction, 20 mM fumarate, at pH 8, 22°C in 50 mM phosphate) [Weiner 2008]; 90 s-1 for fumarate (reverse reaction) [Weiner 2008]; 92 s-1 for hydrazine (reverse reaction, 750 mM hydrazine, at pH 8, 22°C in 50 mM phosphate) [Weiner 2008]; 94 s-1 for hydrazine (reverse reaction, 20 mM fumarate, at pH 8, 22°C in 50 mM phosphate) [Weiner 2008]; 99 s-1 for hydroxylamine (reverse reaction, 20 mM fumarate, at pH 8, 22°C in 50 mM phosphate) [Weiner 2008]; for L-aspartate (above 0.016 1/sec, N326Q mutant protein) [Puthan Veetil 2009]; for L-aspartate (above 0.027 1/sec, T141K mutant protein) [Puthan Veetil 2009]; for L-aspartate (above 0.12 1/sec, N326A mutant protein) [Puthan Veetil 2009]; for L-aspartate (above 0.38 1/sec, T101A mutant protein) [Puthan Veetil 2009]; for L-aspartate (above 0.43 1/sec, T187A mutant protein) [Puthan Veetil 2009]; for L-aspartate (above 0.88 1/sec, N142Q mutant protein) [Puthan Veetil 2009]; for L-aspartate (above 34 1/sec, T101S mutant protein) [Puthan Veetil 2009]; for L-aspartate (above 40 1/sec, S140A mutant protein) [Puthan Veetil 2009]; for L-aspartate (below 0.001 1/sec, H188A, H188R and H188K mutant protein) [Puthan Veetil 2009]; for L-aspartate (below 0.001 1/sec, K324A mutant protein) [Puthan Veetil 2009]; for L-aspartate (below 0.001 1/sec, K324D mutant protein) [Puthan Veetil 2009]; for L-aspartate (below 0.001 1/sec, K324H mutant protein) [Puthan Veetil 2009]; for L-aspartate (below 0.001 1/sec, K324R mutant protein) [Puthan Veetil 2009]; for L-aspartate (below 0.001 1/sec, K324S mutant protein) [Puthan Veetil 2009]; for L-aspartate (below 0.001 1/sec, K324V mutant protein) [Puthan Veetil 2009]; for L-aspartate (below 0.001 1/sec, N142A mutant protein) [Puthan Veetil 2009]; for L-aspartate (below 0.001 1/sec, S140G/T141G mutant protein) [Puthan Veetil 2009]; for L-aspartate (below 0.001 1/sec, S140K mutant protein) [Puthan Veetil 2009]; for L-aspartate (below 0.001 1/sec, S140K/T141K mutant protein) [Puthan Veetil 2009]; for L-aspartate (below 0.001 1/sec, S140R mutant protein) [Puthan Veetil 2009]; for L-aspartate (below 0.001 1/sec, T141R mutant protein) [Puthan Veetil 2009]
kcat in Bacillus sp. YM55-1: for L-aspartate (below 0.001 1/sec, T141V mutant protein) [Puthan Veetil 2009]; 0.3 s-1 for L-aspartate (T141A mutant protein) [Puthan Veetil 2009]; 0.7 s-1 for L-aspartate (H188A mutant protein) [Puthan Veetil 2009]; 40 s-1 for L-aspartate (wild-type protein) [Puthan Veetil 2009]; 190 s-1 for L-aspartate (T187S mutant protein) [Puthan Veetil 2009]
kcat/KM in Bacillus sp. YM55-1: 0.000016 mM-1 s-1 for L-aspartate (N326Q mutant protein) [Puthan Veetil 2009]; 0.000068 mM-1 s-1 for L-aspartate (T141K mutant protein) [Puthan Veetil 2009]; 0.00012 mM-1 s-1 for L-aspartate (N326A mutant protein) [Puthan Veetil 2009]; 0.00038 mM-1 s-1 for L-aspartate (T101A mutant protein) [Puthan Veetil 2009]; 0.00043 mM-1 s-1 for L-aspartate (T187A mutant protein) [Puthan Veetil 2009]; 0.00088 mM-1 s-1 for L-aspartate (N142Q mutant protein) [Puthan Veetil 2009]; 0.026 mM-1 s-1 for L-aspartate (H188A mutant protein) [Puthan Veetil 2009]; 0.034 mM-1 s-1 for L-aspartate (T101S mutant protein) [Puthan Veetil 2009]; 0.1 mM-1 s-1 for L-aspartate (S140A mutant protein) [Puthan Veetil 2009]; 0.18 mM-1 s-1 for L-aspartate (T141A mutant protein) [Puthan Veetil 2009]; 1.2 mM-1 s-1 for L-aspartate (T187S mutant protein) [Puthan Veetil 2009]; 2.7 mM-1 s-1 for L-aspartate (wild-type protein) [Puthan Veetil 2009]
Specific activity in Bacillus sp. YM55-1: His6-tag at enzyme does not affect AspB activity [Weiner 2008]; no activity with D-aspartic acid, L-cysteine, L-histidine, L-phenylalanine, L-glutamine, L-tyrosine, L-serine, L-alanine, L-valine, L-leucine, L-threonine, L-lysine, alpha-methyl-DL-aspartic acid, beta-methyl-DL-aspartic acid, L-glutamate, beta-alanine, beta-DL-aminobutyric acid, beta-asparagine, beta-phenylalanine and beta-leucine as substrates (25 mm substrate in 100 mm Na2HPO4 buffer, pH 9.0 at 37°C) [Weiner 2008]

References:
[Hanson 1972] Hanson, K.R.; Havir, E.A. The enzymic elimination of ammonia (1972), The Enzymes, 3rd Ed. (Boyer, P. D. , ed. ), 7, 75-166.
[Suzuki 1973] Suzuki, S.; Yamaguchi, J.; Tokushige, M. Purification and molecular properties of aspartate from Escherichia coli (1973), Biochim. Biophys. Acta, 321, 369-381.
[Chibata 1974] Chibata, I.; Tosa, T.; Sato, T.;Sano, R.; Yamamoto, K.; Matuo, Y. Immobilized L-aspartic acid (1974), Methods Enzymol., 34, 405-411.
[Mizuta 1975] Mizuta, K.; Tokushige, M. Role of sulfhydryl groups in aspartase from Escherichia coli (1975), Biochim. Biophys. Acta, 403, 221-231.
[Tokushige 1976] Tokushige, M.; Mizuta, K. Activation of aspartase by glycerol (1976), Biochem. Biophys. Res. Commun., 68, 1082-1087.
[Mizuta 1976] Mizuta, K.; Tokushige, M. Alteration of enzymatic properties upon trypsin-mediated activation (1976), Biochim. Biophys. Acta, 452, 253-261.
[Tokushige 1977] Tokushige, M.; Eguchi, G.; Hirata, F. Reversible denaturation of Escherichia coli aspartase (1977), Biochim. Biophys. Acta, 480, 479-488.
[Tokushige 1978] Tokushige, M.; Eguchi, G. Denaturant-mediated reactivation of aspartase, which has been otherwise irreversibly inactivated by various causes (1978), Biochim. Biophys. Acta, 522, 243-250.
[Yumoto 1980] Yumoto, N.; Tokushige, M.; Hayashi, R. Trypsin-mediated activation releasing carboxy-terminal peptides (1980), Biochim. Biophys. Acta, 616, 319-328.
[Watanabe 1981] Watanabe, Y.; Iwakura, M.; Togushige, M.; Eguchi, G. Subunit arrangement of Escherichia coli aspartase (1981), Biochim. Biophys. Acta, 661, 261-266.
[Takagi 1985] Takagi, J.S.; Ida, N.; Tokushige, M.; Sakamoto, H.; Shimura, Y. Cloning and nucleotide sequence of the aspartase gene of Escherichia coli W (1985), Nucleic Acids Res., 13, 2063-2074.
[Tokushige 1985] Tokushige, M. Aspartate ammonia-lyase (1985), Methods Enzymol., 113, 618-627.
[Takagi 1986a] Takagi, J.S.; Tokushige, M.; Shimura, Y.; Kanehisa, M. L-Aspartate ammonia-lyase and fumarate hydratase share extensive sequence homology (1986), Biochem. Biophys. Res. Commun., 138, 568-572.
[Woods 1986] Woods, S.A.; Miles, J.S.; Roberts, R.E.; Guest, J.R. Structural and functional relationships between fumarase and aspartase (1986), Biochem. J., 237, 547-557.
[Fusee 1987] Fusee, M. Industrial production of L-aspartic acid using polyurethane-immobilized cells containing aspartase (1987), Methods Enzymol., 136, 463-471.
[Falzone 1988] Falzone, C.J.; Karsten, W.E.; Conley, J.D.; Viola, R.E. L-Aspartase from Escherichia coli: substrate specificity and role of divalent metal ions (1988), Biochemistry, 27, 9089-9093.
[Woods 1988] Woods, S.A.; Miles, J.S.; Guest, J.R. Sequence homologies between argininosuccinase, aspartase and fumarase: A family of structurally-related enzymes (1988), FEMS Microbiol. Lett., 51, 181-186.
[Lu 1988] Lu, J.; Zhang, J.; Zhang, H.; Wang, X. Studies on properties of mutants of aspartase from Escherichia coli W (1988), Ann. N. Y. Acad. Sci., 864, 631-635.
[Karsten 1991] Karsten, W.E.; Viola, R.E. Kinetic studies of L-aspartase from Escherichia coli: pH-dependent activity changes (1991), Arch. Biochem. Biophys., 287, 60-67.
[Ma 1992] Ma, L.; Cao, S.G.; Yan, B.X.; Zuo, H.T.; Ding, Z.T.; Meng, Q.F.; Cheng, Y.H. Induced rebuilding of aspartase conformation (1992), Ann. N. Y. Acad. Sci., 672, 60-65.
[Murase 1993] Murase, S.; Yumoto, N. Characterization of three types of aspartase activated by site-directed mutagenesis, limited proteolysis, and acetylation (1993), J. Biochem., 114, 735-739.
[Shi 1993] Shi, W.; Kidd, R.; Giorgianni, F.; Schindler, J.F.; Viola, R.E.; Farber, G.K. Crystallization and preliminary X-ray studies of L-aspartase from Escherichia coli (1993), J. Mol. Biol., 234, 1248-1249.
[Zhang 1993] Zhang, H.Y.; Zhang, J.; Lin, L.; Du, W.Y.; Lu, J. Enhancement of stability and activity of aspartase by random and site-directed mutagenesis (1993), Biochem. Biophys. Res. Commun., 192, 15-21.
[Paulsen 1994] Paulsen, J.; Hustedt, H. Extractive purification of aspartase from Escherichia coli K12 (1994), Methods Enzymol., 228, 590-599.
[Zhang 1996] Zhang, H.; Wang, X.; Zhang, J.; Lu, J.; Du, W. Purification of L-aspartase by gene fusion (1996), Ann. N. Y. Acad. Sci., 799, 429-433.
[Sjstrm 1997] Sjstrm, I.; Grndahl, H.; Falk, G.; Kronvall, G.; Ullberg, M. Purification and characterization of a plasminogen-binding protein from Haemophilus influenzae. Sequence determination reveals identity with aspartase (1997), Biochim. Biophys. Acta, 1324, 182-190.
[Shi 1997] Shi, W.; Dunbar, J.; Jayasekera, M.M.K.; Viola, R.E.; Farber, G.K. The structure of L-aspartate ammonia-lyase from Escherichia coli (1997), Biochemistry, 36, 9136-9144.
[Giorgianni 1997] Giorgianni, F.; Beranova, S.; Wesdemiotis, C.; Viola, R.E. Mapping the mechanism-based modification sites in L-aspartase from Escherichia coli (1997), Arch. Biochem. Biophys., 341, 329-336.
[Kawata 1999] Kawata, Y.; Tamura, K.; Yano, S.; Mizobata, T.; Nagai, J.; Esaki, N.; Soda, K.; Tokushige, M.; Yumoto, N. Purification and characterization of thermostable aspartase from Bacillus sp. YM55-1 (1999), Arch. Biochem. Biophys., 366, 40-46.
[Viola 2000] Viola, R.E. L-aspartase: new tricks from an old enzyme (2000), Adv. Enzymol. Relat. Areas Mol. Biol., 74, 295-341.
[Wang 2000] Wang, L.J.; Kong, X.D.; Zhang, H.Y.; Wang, X.P.; Zhang, J. Enhancement of the activity of l-aspartase from Escherichia coli W by directed evolution (2000), Biochem. Biophys. Res. Commun., 276, 346-349.
[Kong 2002] Kong, X.; Li, Z.; Gou, X.; Zhu, S.; Zhang, H.; Wang, X.; Zhang, J. A monomeric L-aspartase obtained by in vitro selection (2002), J. Biol. Chem., 277, 24289-24293.
[Tosa 1995] Tosa, T.; Shibatani, T. Industrial applications of immobilized biocatalysts in Japan (1995), Ann. N. Y. Acad. Sci., 750, 364-375.
[Sheng 2005] Sheng, Y.; Li, S.; Gou, X.; Kong, X.; Wang, X.; Sun, Y.; Zhang, J. The hybrid enzymes from alpha-aspartyl dipeptidase and L-aspartase (2005), Biochem. Biophys. Res. Commun., 331, 107-112.
[Asano 2005] Asano, Y.; Kira, I.; Yokozeki, K. Alteration of substrate specificity of aspartase by directed evolution (2005), Biomol. Eng., 22, 95-101.
[Gou 2004] Gou, X.j.; Li, S.; Kong, X.d.; Liu, W.; Sun, Y.h.; Zhang, J. Directed evolution of L-aspartase by mobility of domains (2004), Chem. Res. Chin. Univ., 20, 50-54.
[Wang 2006] Wang, Z.W.; Chen, Y.; Chao, Y.P. Enhancement of recombinant protein production in Escherichia coli by coproduction of aspartase (2006), J. Biotechnol., 124, 403-411.
[Weiner 2008] Weiner, B.; Poelarends, G.J.; Janssen, D.B.; Feringa, B.L. Biocatalytic enantioselective synthesis of N-substituted aspartic acids by aspartate ammonia lyase (2008), Chemistry, 14, 10094-10100.
[Puthan Veetil 2009] Puthan Veetil, V.; Raj, H.; Quax, W.J.; Janssen, D.B.; Poelarends, G.J. Site-directed mutagenesis, kinetic and inhibition studies of aspartate ammonia lyase from Bacillus sp. YM55-1 (2009), FEBS J., 276, 2994-3007.
[Novikov 2015] Novikov, A.; Derbikov, D.; Shaposhnikova, O.; Gubanova, T.; Kameneva, S.; Yanenko, A. The highly efficient expression of the aspartase gene (L-aspartate ammonia-lyase) in Escherichia coli cells (2015), Appl. Biochem. Microbiol., 51, 751-756 .
[Xu 2015] Xu, J.; Zhang, J.; Guo, Y.; Zhang, W. Genetically modifying aspartate aminotransferase and aspartate ammonia-lyase affects metabolite accumulation in L-lysine producing strain derived from Corynebacterium glutamicum ATCC13032 (2015), J. Mol. Catal. B, 113, 82-89 .